cngk (ZFIN:ZDB-GENE-081107-57)
GO-CAM causal activity model. Organism: Danio rerio.

Annotated activities:
- cngk acts causally upstream of or within regulation of flagellated sperm motility [PMID 26650356]
- cngk has voltage-gated potassium channel activity [PMID 26650356]